D-Glucosamine 6-phosphate
KEGG compound C00352
Also called: D-Glucosamine phosphate

## Properties
Formula: C6H14NO8P
Exact mass: 259.0457
Mol weight: 259.15

## Reactions
D-Glucosamine 6-phosphate + H2O <=> D-Fructose 6-phosphate + Ammonia (R00765, EC 3.5.99.6)
L-Glutamine + D-Fructose 6-phosphate <=> L-Glutamate + D-Glucosamine 6-phosphate (R00768, EC 2.6.1.16)
ATP + D-Glucosamine <=> ADP + D-Glucosamine 6-phosphate (R01961, EC 2.7.1.1, 2.7.1.8)
ITP + D-Glucosamine <=> IDP + D-Glucosamine 6-phosphate (R01964, EC 2.7.1.1)
dATP + D-Glucosamine <=> dADP + D-Glucosamine 6-phosphate (R01965, EC 2.7.1.1)
Acetyl-CoA + D-Glucosamine 6-phosphate <=> CoA + N-Acetyl-D-glucosamine 6-phosphate (R02058, EC 2.3.1.4)
N-Acetyl-D-glucosamine 6-phosphate + H2O <=> D-Glucosamine 6-phosphate + Acetate (R02059, EC 3.5.1.25)
alpha-D-Glucosamine 1-phosphate <=> D-Glucosamine 6-phosphate (R02060, EC 5.4.2.10)
Protein N(pi)-phospho-L-histidine + D-Glucosamine <=> Protein histidine + D-Glucosamine 6-phosphate (R02631, EC 2.7.1.-)
D-Glucosamine 6-phosphate <=> D-Galactosamine 6-phosphate (R12220, EC 5.1.3.42)
ADP + D-Glucosamine <=> AMP + D-Glucosamine 6-phosphate (R12594, EC 2.7.1.147)

## Pathways
Alanine, aspartate and glutamate metabolism (map00250)
Amino sugar and nucleotide sugar metabolism (map00520)
Metabolic pathways (map01100)
Biosynthesis of nucleotide sugars (map01250)
Phosphotransferase system (PTS) (map02060)
Insulin resistance (map04931)
Diabetic cardiomyopathy (map05415)

## Modules
UDP-GlcNAc biosynthesis, eukaryotes, Fru-6P => UDP-GlcNAc (M00892)
UDP-GlcNAc biosynthesis, prokaryotes, Fru-6P => UDP-GlcNAc (M00909)
UDP-MurNAc biosynthesis, Fru-6P => UDP-MurNAc (M00995)
UDP-GalNAc biosynthesis, Fru-6P => UDP-GalNAc (M01002)

## Cross-references
CAS: 3616-42-0
PubChem: 3645
ChEBI: 15873 47987
KNApSAcK: C00019580
PDB-CCD: 4R1[PDBj] GLP[PDBj]
J-GLOBAL: J79.822C
